A KEGG ortholog group

Pathways:
* Cytokine-cytokine receptor interaction (map04060)

Diseases:
* Lymphoproliferative syndrome (H01970)

Functional classification:
* KEGG Orthology (KO) > Brite Hierarchies > Protein families: signaling and cellular processes > Cytokines and neuropeptides
* KEGG Orthology (KO) > Brite Hierarchies > Protein families: signaling and cellular processes > CD molecules
* Cytokines and neuropeptides > Cytokines > Tumor necrosis fators
* CD molecules > Proteins

The ortholog described above: tumor necrosis factor ligand superfamily member 7
KEGG ortholog K05470
Symbol: TNFSF7, CD70

Genes in model organisms:
* Homo sapiens (human): CD70
* Mus musculus (house mouse): Cd70
* Rattus norvegicus (rat): Cd70

Cross-references:
* GO: 0005164

References:
* Goodwin RG et al. Molecular and biological characterization of a ligand for CD27 defines a new family of cytokines with homology to tumor necrosis factor. Cell 73:447-56 (1993) PMID:8387892
